Candidate Homo sapiens genes, from OCR of the figure and alias matching: FGF20, FGF19, FGF7, FGF13, FGF12, FGF14, FGF11, FGF22, FGF3, FGF4, FGF10, FGF9, CYCS, FGF16, FGF5, FGF1, FGF2, FGF21, FGF23, FGF6, FGF8, FGF18, FGF17

Caption: Two-step model of chordin gene regulation in the zebrafish gastrula. (A) During early- and mid-blastula stages, β-catenin-2 enters the nuclei of the dorsal YSL and dorsal blastomeres triggering the transcriptional activation of boz and sqt, which in turn induce axial expression of chd (expressed in the region shown in dark blue) in a process dependent on FGF signaling. boz is shown activating chd by inhibition of a repressor, X, which could be one or more of the Vox/Vent/Ved class of homeobox repressor proteins. Approximately 30 minutes after the first dorsal appearance of sqt and FGF transcripts, Nodal signals from the YSL induce sqt expression in the lateral and ventral germ-ring, and germ-ring Sqt induces expression of FGF genes in this region. (B) By mid-gastrula stage, axial mesoderm (shown in dark blue) continues to express chd and is also the source of anti-Wnt secreted proteins such as Fzb1. These anti-Wnt and anti-BMP proteins will diffuse laterally and form a region (shown in beige) in which Wnt and BMP signaling is inhibited In cells around the germ-ring, wnt8 is induced by Nodal signaling. A broad band of potential germ-ring derived chd expression (light blue) is established by sqt/cyc acting through Fgfs. In the paraxial regions where Wnt8 is inhibited by anti-Wnt proteins (light blue/grey stipes), chd is expressed, whereas in the more lateral and ventral regions, Wnt8, acting through Vox and Vent, inhibits the expression of chd. Indicated in grey typeface and arrows are those parts of the pathway that normally do not operate in that particular region due to the normal inhibitory network.
Paper: Chordin Expression, Mediated by Nodal and FGF Signaling, is Restricted by Redundant Function of Two β-catenins in the Zebrafish Embryo. Máté Varga, et al. Mech Dev. ;124(9-10):775-791. PMC2156153, F7
Pathway figure: Chordin gene regulation in the zebrafish gastrula
